Organism: Vibrio vulnificus (strain YJ016)

Sub-pathway: pyridoxal 5'-phosphate from pyridoxal
Step 1 of 1: Pyridoxal kinase PdxY, gene pdxY (VVA0065), UniProt Q7MGA4, EC 2.7.1.35
  pyridoxal + ATP = pyridoxal 5'-phosphate + ADP + H(+) [RHEA:10224]
  Cofactors: Mg(2+)
  Evidence for the pathway: by sequence model

Sub-pathway: pyridoxal 5'-phosphate from pyridoxamine 5'-phosphate
Step 1 of 1: Pyridoxine/pyridoxamine 5'-phosphate oxidase, gene pdxH (VVA1648), UniProt Q7MBT9, EC 1.4.3.5
  pyridoxamine 5'-phosphate + O2 + H2O = pyridoxal 5'-phosphate + H2O2 + NH4(+) [RHEA:15817]
  pyridoxine 5'-phosphate + O2 = pyridoxal 5'-phosphate + H2O2 [RHEA:15149]
  Cofactors: FMN
  Function: Catalyzes the oxidation of either pyridoxine 5'-phosphate (PNP) or pyridoxamine 5'-phosphate (PMP) into pyridoxal 5'-phosphate (PLP).
  Evidence for the pathway: by sequence model

Sub-pathway: pyridoxal 5'-phosphate from pyridoxine 5'-phosphate
Step 1 of 1: Pyridoxine/pyridoxamine 5'-phosphate oxidase, gene pdxH (VVA1648), UniProt Q7MBT9, EC 1.4.3.5
  pyridoxamine 5'-phosphate + O2 + H2O = pyridoxal 5'-phosphate + H2O2 + NH4(+) [RHEA:15817]
  pyridoxine 5'-phosphate + O2 = pyridoxal 5'-phosphate + H2O2 [RHEA:15149]
  Cofactors: FMN
  Function: Catalyzes the oxidation of either pyridoxine 5'-phosphate (PNP) or pyridoxamine 5'-phosphate (PMP) into pyridoxal 5'-phosphate (PLP).
  Evidence for the pathway: by sequence model

Pathway: pyridoxal 5'-phosphate salvage (cofactor metabolism) in Vibrio vulnificus (strain YJ016).
